Pathway: selenocysteinyl-tRNA(Sec) biosynthesis
Organism: Ruegeria pomeroyi (strain ATCC 700808 / DSM 15171 / DSS-3) (Silicibacter pomeroyi)

Class: Aminoacyl-tRNA biosynthesis

Sub-pathway: L-seryl-tRNA(Sec) from L-serine and tRNA(Sec)
Step 1 of 1: Serine--tRNA ligase, gene serS (SPO2325), UniProt Q5LR07, EC 6.1.1.11
  tRNA(Ser) + L-serine + ATP = L-seryl-tRNA(Ser) + AMP + diphosphate + H(+) [RHEA:12292]
  tRNA(Sec) + L-serine + ATP = L-seryl-tRNA(Sec) + AMP + diphosphate + H(+) [RHEA:42580]
  Location: Cytoplasm
  Evidence for the pathway: by sequence model
